Possible Homo sapiens genes, matched automatically to the figure's text: ZAP70, SMAD2, SMAD3, SMAD4, IGF1, CD34, GRB2, TPO, IL6, PTEN, PDK1

Caption: Conceptual schema of the generation and activation of NK cells. In the present study, RAS/MAPK, PI3K/AKT, JAK/STAT pathways (involved in NK cells differentiation and activation) and TGF-β pathway (involved in NK cells dysfunction) were induced and inhibited respectively
Paper: Overcoming the UCB HSCs –Derived NK cells Dysfunction through Harnessing RAS/MAPK, IGF-1R and TGF-β Signaling Pathways. Alireza Shokouhifar, et al. Cancer Cell Int. 2021;21:298. PMC8185927, F1
Pathway figure: Overcoming the UCB HSCs –Derived NK cells Dysfunction through Harnessing RAS/MAPK, IGF-1R and TGFB Signaling Pathways
